Published model iMO1056: Ubiquinone and other terpenoid-quinone biosynthesis
Organism: Pseudomonas aeruginosa PAO1
1 reaction and 1 gene.
The model file names no subsystems; reactions are grouped by the subsystem or pathway that their identifiers have in BiGG, VMH, KEGG or MetaCyc, so a group may be only a fragment of its pathway.

1. Isochorismate Synthase
   Chorismate => Isochorismate  (cytosol)
   Genes: pchA